Pathway: selenocysteinyl-tRNA(Sec) biosynthesis
Organism: Buchnera aphidicola subsp. Acyrthosiphon pisum (strain 5A)

Class: Aminoacyl-tRNA biosynthesis

Sub-pathway: L-seryl-tRNA(Sec) from L-serine and tRNA(Sec)
Step 1 of 1: Serine--tRNA ligase, gene serS (BUAP5A_306), UniProt B8D9A3, EC 6.1.1.11
  tRNA(Ser) + L-serine + ATP = L-seryl-tRNA(Ser) + AMP + diphosphate + H(+) [RHEA:12292]
  tRNA(Sec) + L-serine + ATP = L-seryl-tRNA(Sec) + AMP + diphosphate + H(+) [RHEA:42580]
  Location: Cytoplasm
  Evidence for the pathway: by sequence model
